Xanthinuria Type II (SMP0000513, PW000489)

Organism: Homo sapiens
Category: Metabolite Pathway / Disease

Summary
Xanthinuria Type II is a rare inborn error of metabolism (IEM) and autosomal recessive disorder and caused by a defective xanthine dehydrogenase. Xanthine dehydrogenase catalyzes the conversion of hypoxanthine into xanthine and conversion of xanthine into uric acid. This disorder is characterized by a large accumulation of xanthine and hypoxanthine; as well as dissipation of uric acid. Symptoms of the disorder include blood in the urine, recurrent urinary tract infections and abdominal pain. It is estimated that xanthinuria types I and II affects 1 in 69,000 individuals.

Reactions
1. Adenosine monophosphate + Adenosine triphosphate => 2 Adenosine diphosphate; enzyme: Adenylate kinase isoenzyme 1 (AK1); in Cytoplasm
2. Adenosine triphosphate + Guanosine diphosphate <=> Adenosine diphosphate + Guanosine triphosphate; enzyme: Nucleoside diphosphate kinase 6 (NME6); EC 2.7.4.6; in Cytoplasm
3. Guanosine triphosphate + Water => Guanosine diphosphate + Phosphate; enzyme: Ectonucleoside triphosphate diphosphohydrolase 8 (ENTPD8); EC 3.6.1.5; in Cell Membrane
4. Water + Diguanosine tetraphosphate => Guanosine monophosphate + Guanosine triphosphate; enzyme: Bis(5'-nucleosyl)-tetraphosphatase [asymmetrical] (NUDT2); EC 3.6.1.17; in Cytoplasm
5. Guanosine monophosphate + Adenosine triphosphate <=> Adenosine diphosphate + Guanosine diphosphate; enzyme: Guanylate kinase (GUK1); EC 2.7.4.8; in Cytoplasm
6. Guanosine monophosphate + Pyrophosphate <=> Phosphoribosyl pyrophosphate + Guanine; enzyme: Hypoxanthine-guanine phosphoribosyltransferase (HPRT1), Adenine phosphoribosyltransferase (APRT); EC 2.4.2.7; in Cytoplasm
7. Water + Guanine => Ammonia + Xanthine; enzyme: Guanine deaminase (GDA); EC 3.5.4.3; in Cytoplasm
8. Xanthine + Water + NAD => NADH + Uric acid; enzyme: Xanthine dehydrogenase/oxidase (XDH); in Peroxisome
9. Guanosine monophosphate + Water => Guanosine + Phosphoric acid; enzyme: Cytosolic purine 5'-nucleotidase (NT5C2); EC 3.1.3.5; in Cytoplasm
10. Guanosine + Phosphate <=> Ribose 1-phosphate + Guanine; enzyme: Purine nucleoside phosphorylase (PNP); EC 2.4.2.1; in Cytoplasm
11. Adenosine triphosphate + Water => Adenosine diphosphate + Phosphoric acid; enzyme: ATPase family AAA domain-containing protein 1 (ATAD1); EC 3.6.1.3; in Peroxisome
12. Water + Guanosine diphosphate => Phosphate + Guanosine monophosphate; enzyme: Ectonucleoside triphosphate diphosphohydrolase 5 (ENTPD5); in Endoplasmic Reticulum Membrane
13. Adenosine triphosphate => cAMP + Pyrophosphate; enzyme: Adenylate cyclase type 2 (ADCY2); EC 4.6.1.1; in Cytoplasm
14. Water + cAMP => Adenosine monophosphate; enzyme: cAMP-specific 3',5'-cyclic phosphodiesterase 4D (PDE4D); EC 3.1.4.53; in Cytoplasm
15. Adenosine monophosphate + Water <=> Inosinic acid + Ammonia; enzyme: AMP deaminase 1 (AMPD1); EC 3.5.4.6; in Cytoplasm
16. L-Aspartic acid + Inosinic acid + Guanosine triphosphate <=> Adenylsuccinic acid + Phosphate + Guanosine diphosphate; enzyme: Adenylosuccinate synthetase isozyme 2 (ADSS2); EC 6.3.4.4; in Cytoplasm
17. Adenylsuccinic acid <=> Fumaric acid + Adenosine monophosphate; enzyme: Adenylosuccinate lyase (ADSL); EC 4.3.2.2; in Cytoplasm
18. Inosinic acid + Water + NAD => NADH + Xanthylic acid; enzyme: Inosine-5'-monophosphate dehydrogenase 1 (IMPDH1); EC 1.1.1.205; in Cytoplasm
19. Xanthylic acid + Pyrophosphate <=> Phosphoribosyl pyrophosphate + Xanthine; enzyme: Hypoxanthine-guanine phosphoribosyltransferase (HPRT1); EC 2.4.2.8; in Cytoplasm
20. Adenosine triphosphate + Ammonia + Xanthylic acid => Adenosine monophosphate + Guanosine monophosphate + Pyrophosphate; enzyme: GMP synthase [glutamine-hydrolyzing] (GMPS); EC 6.3.5.2; in Cytoplasm
21. Water + Xanthylic acid => Xanthosine + Phosphate; enzyme: Cytosolic purine 5'-nucleotidase (NT5C2); EC 3.1.3.5; in Cytoplasm
22. Xanthosine + Phosphate <=> Ribose 1-phosphate + Xanthine; enzyme: Purine nucleoside phosphorylase (PNP); EC 2.4.2.1; in Cytoplasm
23. Inosinic acid + Pyrophosphate <=> Hypoxanthine + Phosphoribosyl pyrophosphate; enzyme: Hypoxanthine-guanine phosphoribosyltransferase (HPRT1); EC 2.4.2.8; in Cytoplasm
24. Hypoxanthine + Oxygen + Water => Xanthine + Hydrogen peroxide; enzyme: Xanthine dehydrogenase/oxidase (XDH); in Peroxisome
25. Inosinic acid + Ammonia + NADP <=> Guanosine monophosphate + NADPH; enzyme: GMP reductase 1 (GMPR); EC 1.7.1.7; in Cytoplasm
26. Inosinic acid + Water => Inosine + Phosphate; enzyme: Cytosolic purine 5'-nucleotidase (NT5C2); EC 3.1.3.5; in Cytoplasm
27. Inosine + Phosphate <=> Ribose 1-phosphate + Hypoxanthine; enzyme: Purine nucleoside phosphorylase (PNP); EC 2.4.2.1; in Cytoplasm
28. Inosinic acid + Water <=> Phosphoribosyl formamidocarboxamide; enzyme: Bifunctional purine biosynthesis protein PURH (ATIC); in Cytoplasm
29. Water + Guanosine triphosphate => Guanosine monophosphate + Pyrophosphate; enzyme: Inosine triphosphate pyrophosphatase (ITPA); EC 3.6.1.19; in Cytoplasm
30. Adenosine diphosphate ribose + Water => Adenosine monophosphate + D-Ribose 5-phosphate; enzyme: ADP-sugar pyrophosphatase (NUDT5); in Cytoplasm
31. Adenosine triphosphate + D-Ribose 5-phosphate <=> Adenosine monophosphate + Phosphoribosyl pyrophosphate; enzyme: Ribose-phosphate pyrophosphokinase 3 (PRPS1L1); EC 2.7.6.1; in Cytoplasm
32. Guanosine triphosphate => Guanosine 2',3'-cyclic phosphate + Pyrophosphate; enzyme: Guanylate cyclase (GUCY1B1, GUCY1A2); EC 4.6.1.2; in Cytoplasm
33. Water + Guanosine 2',3'-cyclic phosphate => Guanosine monophosphate; enzyme: cAMP and cAMP-inhibited cGMP 3',5'-cyclic phosphodiesterase 10A (PDE10A); in Cytoplasm
34. Deoxyadenosine monophosphate + Adenosine triphosphate <=> Adenosine diphosphate + dADP; enzyme: Adenylate kinase isoenzyme 1 (AK1); in Cytoplasm
35. dADP + Phosphate => Deoxyadenosine triphosphate + Water; enzyme: Ectonucleoside triphosphate diphosphohydrolase 5 (ENTPD5); in Endoplasmic Reticulum
36. Adenosine triphosphate + dADP <=> Deoxyadenosine triphosphate + Adenosine diphosphate; enzyme: Nucleoside diphosphate kinase 6 (NME6); EC 2.7.4.6; in Cytoplasm
37. dADP + Thioredoxin (TXN) + Water <=> Adenosine diphosphate + Thioredoxin (TXN); enzyme: Ribonucleoside-diphosphate reductase 1 (RRM1, RRM2); EC 1.17.4.1; in Cytosol
38. Adenosine monophosphate + Pyrophosphate <=> Phosphoribosyl pyrophosphate + Adenine; enzyme: Adenine phosphoribosyltransferase (APRT); EC 2.4.2.7; in Cytoplasm
39. Water + Adenosine => Inosine + Ammonia; enzyme: Adenosine deaminase (ADA); EC 3.5.4.4; in Cytoplasm
40. Deoxyadenosine monophosphate + Water <=> Deoxyadenosine + Phosphoric acid; enzyme: Cytosolic purine 5'-nucleotidase (NT5C2); EC 3.1.3.5; in Cytoplasm
41. Deoxyadenosine + Phosphate <=> Deoxyribose 1-phosphate + Adenine; enzyme: Purine nucleoside phosphorylase (PNP); EC 2.4.2.1; in Cytoplasm
42. Deoxyadenosine + Water <=> Deoxyinosine + Ammonia; enzyme: Adenosine deaminase (ADA); EC 3.5.4.4; in Cytoplasm
43. Deoxyinosine + Phosphate <=> Deoxyribose 1-phosphate + Hypoxanthine; enzyme: Purine nucleoside phosphorylase (PNP); EC 2.4.2.1; in Cytoplasm
44. L-Aspartic acid + 5-amino-1-(5-phospho-D-ribosyl)imidazole-4-carboxylate + Adenosine triphosphate <=> SAICAR + Adenosine diphosphate + Phosphoric acid; enzyme: Multifunctional protein ADE2 (PAICS); in Cytoplasm
45. SAICAR <=> Fumaric acid + AICAR; enzyme: Adenylosuccinate lyase (ADSL); EC 4.3.2.2; in Cytoplasm
46. AICAR + 10-Formyltetrahydrofolate <=> Tetrahydrofolic acid + Phosphoribosyl formamidocarboxamide; enzyme: Bifunctional purine biosynthesis protein PURH (ATIC); in Cytoplasm
47. AICAR + Pyrophosphate <=> 5-Aminoimidazole-4-carboxamide + Phosphoribosyl pyrophosphate; enzyme: Adenine phosphoribosyltransferase (APRT); EC 2.4.2.7; in Cytoplasm
48. 5-amino-1-(5-phospho-D-ribosyl)imidazole-4-carboxylate <=> 5-Aminoimidazole ribonucleotide + Carbon dioxide; enzyme: Multifunctional protein ADE2 (PAICS); in Cytoplasm
49. Glycine + 5-Phosphoribosylamine + Adenosine triphosphate => Adenosine diphosphate + Phosphate + Glycineamideribotide; enzyme: Trifunctional purine biosynthetic protein adenosine-3 (GART); in Cytoplasm
50. 10-Formyltetrahydrofolate + Glycineamideribotide => 5'-Phosphoribosyl-N-formylglycinamide + Tetrahydrofolic acid; enzyme: Trifunctional purine biosynthetic protein adenosine-3 (GART); in Cytoplasm
51. Water + Adenosine diphosphate <=> Adenosine monophosphate + Phosphoric acid; enzyme: Ectonucleoside triphosphate diphosphohydrolase 5 (ENTPD5); in Endoplasmic Reticulum Membrane
52. Adenosine + Phosphate <=> Ribose 1-phosphate + Adenine; enzyme: Purine nucleoside phosphorylase (PNP); EC 2.4.2.1; in Cytoplasm
53. Water + Adenosine triphosphate + 5'-Phosphoribosyl-N-formylglycinamide + L-Glutamine => L-Glutamic acid + Adenosine diphosphate + Phosphoric acid + Phosphoribosylformylglycineamidine; enzyme: Phosphoribosylformylglycinamidine synthase (PFAS); EC 6.3.5.3; in Cytoplasm
54. 5-Phosphoribosylamine + L-Glutamic acid + Pyrophosphate <=> Water + Phosphoribosyl pyrophosphate + L-Glutamine; enzyme: Amidophosphoribosyltransferase (PPAT); EC 2.4.2.14; in Cytoplasm
55. Adenosine triphosphate + Phosphoribosylformylglycineamidine => Phosphate + Adenosine diphosphate + 5-Aminoimidazole ribonucleotide; enzyme: Trifunctional purine biosynthetic protein adenosine-3 (GART); in Cytosol
56. dGDP + Thioredoxin (TXN) + Water <=> Guanosine diphosphate + Thioredoxin (TXN); enzyme: Ribonucleoside-diphosphate reductase 1 (RRM1, RRM2); EC 1.17.4.1; in Cytosol
57. 2'-Deoxyguanosine 5'-monophosphate + Adenosine triphosphate <=> Adenosine diphosphate + dGDP; enzyme: Guanylate kinase (GUK1); EC 2.7.4.8; in Cytoplasm
58. Adenosine triphosphate + dGDP => dGTP + Adenosine diphosphate; enzyme: Nucleoside diphosphate kinase 6 (NME6); EC 2.7.4.6; in Cytoplasm
59. Deoxyguanosine + Phosphate <=> Deoxyribose 1-phosphate + Guanine; enzyme: Purine nucleoside phosphorylase (PNP); EC 2.4.2.1; in Cytoplasm
60. Water + Inosine triphosphate => IDP + Phosphate; enzyme: Ectonucleoside triphosphate diphosphohydrolase 8 (ENTPD8); EC 3.6.1.5; in Cytoplasm
61. IDP + Adenosine triphosphate <=> Inosine triphosphate + Adenosine diphosphate; enzyme: Nucleoside diphosphate kinase 6 (NME6); EC 2.7.4.6; in Cytoplasm
62. Water + Inosine triphosphate => Inosinic acid + Pyrophosphate; enzyme: Inosine triphosphate pyrophosphatase (ITPA); EC 3.6.1.19; in Cytoplasm
63. IDP + Water => Inosinic acid + Phosphate; enzyme: Ectonucleoside triphosphate diphosphohydrolase 8 (ENTPD8); EC 3.6.1.5; in Cytoplasm
64. 2'-Deoxyguanosine 5'-monophosphate + Water <=> Deoxyguanosine + Phosphate; enzyme: Cytosolic purine 5'-nucleotidase (NT5C2); EC 3.1.3.5; in Cytoplasm
65. Adenosine triphosphate + Deoxyguanosine <=> Adenosine diphosphate + 2'-Deoxyguanosine 5'-monophosphate; enzyme: Deoxyguanosine kinase (DGUOK); EC 2.7.1.113; in Mitochondrion

Linked pathways
Pentose Phosphate Pathway (SMP0000031) via Phosphoribosyl pyrophosphate

Proteins
ATPase family AAA domain-containing protein 1 (ATAD1, Q8NBU5); Xanthine dehydrogenase/oxidase (XDH, P47989); Bis(5'-nucleosyl)-tetraphosphatase [asymmetrical] (NUDT2, P50583); Ribonucleoside-diphosphate reductase large subunit (RRM1, P23921); Ribonucleoside-diphosphate reductase subunit M2 (RRM2, P31350); Nucleoside diphosphate kinase 6 (NME6, O75414); ADP-sugar pyrophosphatase (NUDT5, Q9UKK9); Phosphoribosylformylglycinamidine synthase (PFAS, O15067); Adenylosuccinate lyase (ADSL, P30566); Amidophosphoribosyltransferase (PPAT, Q06203); Trifunctional purine biosynthetic protein adenosine-3 (GART, P22102); GMP synthase [glutamine-hydrolyzing] (GMPS, P49915); cAMP and cAMP-inhibited cGMP 3',5'-cyclic phosphodiesterase 10A (PDE10A, Q9Y233); Ribose-phosphate pyrophosphokinase 3 (PRPS1L1, P21108); Adenylate kinase isoenzyme 1 (AK1, P00568); Adenylosuccinate synthetase isozyme 2 (ADSS2, P30520); Inosine-5'-monophosphate dehydrogenase 1 (IMPDH1, P20839); Bifunctional purine biosynthesis protein PURH (ATIC, P31939); Ectonucleoside triphosphate diphosphohydrolase 5 (ENTPD5, O75356); Thioredoxin (TXN, P10599); Multifunctional protein ADE2 (PAICS, P22234); cAMP-specific 3',5'-cyclic phosphodiesterase 4D (PDE4D, Q08499); Guanylate cyclase soluble subunit alpha-2 (GUCY1A2, P33402); Guanylate cyclase soluble subunit beta-1 (GUCY1B1, Q02153); Purine nucleoside phosphorylase (PNP, P00491); Cytosolic purine 5'-nucleotidase (NT5C2, P49902); Adenine phosphoribosyltransferase (APRT, P07741); Inosine triphosphate pyrophosphatase (ITPA, Q9BY32); Hypoxanthine-guanine phosphoribosyltransferase (HPRT1, P00492); Adenosine deaminase (ADA, P00813); Adenylate cyclase type 2 (ADCY2, Q08462); AMP deaminase 1 (AMPD1, P23109); Guanylate kinase (GUK1, Q16774); GMP reductase 1 (GMPR, P36959); Guanine deaminase (GDA, Q9Y2T3); Deoxyguanosine kinase, mitochondrial (DGUOK, Q16854); Ectonucleoside triphosphate diphosphohydrolase 8 (ENTPD8, Q5MY95)

Metabolites
10-Formyltetrahydrofolate; 2'-Deoxyguanosine 5'-monophosphate; 5'-Phosphoribosyl-N-formylglycinamide; 5-Aminoimidazole ribonucleotide; 5-Aminoimidazole-4-carboxamide; 5-Phosphoribosylamine; 5-amino-1-(5-phospho-D-ribosyl)imidazole-4-carboxylate; AICAR; Adenine; Adenosine; Adenosine diphosphate; Adenosine diphosphate ribose; Adenosine monophosphate; Adenosine triphosphate; Adenylsuccinic acid; Ammonia; Carbon dioxide; D-Ribose 5-phosphate; Deoxyadenosine; Deoxyadenosine monophosphate; Deoxyadenosine triphosphate; Deoxyguanosine; Deoxyinosine; Deoxyribose 1-phosphate; Diguanosine tetraphosphate; Fumaric acid; Glycine; Glycineamideribotide; Guanine; Guanosine; Guanosine 2',3'-cyclic phosphate; Guanosine diphosphate; Guanosine monophosphate; Guanosine triphosphate; Hydrogen peroxide; Hypoxanthine; IDP; Inosine; Inosine triphosphate; Inosinic acid; L-Aspartic acid; L-Glutamic acid; L-Glutamine; NAD; NADH; NADP; NADPH; Oxygen; Phosphate; Phosphoribosyl formamidocarboxamide; Phosphoribosyl pyrophosphate; Phosphoribosylformylglycineamidine; Phosphoric acid; Pyrophosphate; Ribose 1-phosphate; SAICAR; Tetrahydrofolic acid; Uric acid; Water; Xanthine; Xanthosine; Xanthylic acid; cAMP; dADP; dGDP; dGTP

References
PMID 20842824, PMID 9590104, PMID 30441833, PMID 22531138, PMID 7487923, PMID 15164053, PMID 15489334, PMID 10453732